An enzyme

[Reaction]
- succinyl-CoA + glycine = 5-aminolevulinate + CoA + CO2

[Reactions in KEGG]
- Succinyl-CoA + Glycine <=> 5-Aminolevulinate + CoA + CO2 (R00830)

[Substrates]
- succinyl-CoA; glycine

[Products]
- 5-aminolevulinate; CoA; CO2

[Pathways]
- Glycine, serine and threonine metabolism (map00260)
- Porphyrin metabolism (map00860)
- Metabolic pathways (map01100)
- Biosynthesis of secondary metabolites (map01110)

Name of this enzyme: 5-aminolevulinate synthase
EC 2.3.1.37
Class: Transferases > Acyltransferases > Transferring groups other than aminoacyl groups
Systematic name: succinyl-CoA:glycine C-succinyltransferase (decarboxylating)
Also called: ALAS; ALA synthase; alpha-aminolevulinic acid synthase; delta-aminolevulinate synthase; delta-aminolevulinate synthetase; delta-aminolevulinic acid synthase; delta-aminolevulinic acid synthetase; delta-aminolevulinic synthetase; 5-aminolevulinate synthetase; 5-aminolevulinic acid synthetase; ALA synthetase; aminolevulinate synthase; aminolevulinate synthetase; aminolevulinic acid synthase; aminolevulinic acid synthetase; aminolevulinic synthetase

[Comment]
- A pyridoxal-phosphate protein. The enzyme in erythrocytes is genetically distinct from that in other tissues.

[Orthologs]
- 5-aminolevulinate synthase (ALAS, K00643): human ALAS1, ALAS2; budding yeast HEM1

[History]
- EC 2.3.1.37 created 1972

[References]
- Bishop DF et al. Human delta-aminolevulinate synthase: assignment of the housekeeping gene to 3p21 and the erythroid-specific gene to the X chromosome. Genomics 7:207-14 (1990) PMID:2347585
- KIKUCHI G et al. The enzymatic synthesis of delta-aminolevulinic acid. J Biol Chem 233:1214-9 (1958) PMID:13598764
- Ramaswamy NK and Nair PM. -Aminolevulinic acid synthetase from cold-stored potatoes. Biochim Biophys Acta 293:269-77 (1973) PMID:4685279
- Scholnick PL et al. Souble  -aminolevulinic acid synthetase of rat liver. I. Some properties of the partially purified enzyme. J Biol Chem 247:4126-31 (1972) PMID:4624703
- Scholnick PL et al. Soluble  -aminolevulinic acid synthetase of rat liver. II. Studies related to the mechanism of enzyme action and hemin inhibition. J Biol Chem 247:4132-7 (1972) PMID:5035685
- Tait GH. Aminolaevulinate synthetase of Micrococcus denitrificans. Purification and properties of the enzyme, and the effect of growth conditions on the enzyme activity in cells. Biochem J 131:389-403 (1973) PMID:4722442
- Warnick GR and Burnham BF. Regulation of prophyrin biosynthesis. Purification and characterization of -aminolevulinic acid synthase. J Biol Chem 246:6880-5 (1971) PMID:5315997
